Pathway figure: Detailed drawing of the fine molecular mechanisms of lithium on specific cell targets
Paper: Translational evidence for lithium-induced brain plasticity and neuroprotection in the treatment of neuropsychiatric disorders. Stefano Puglisi-Allegra, et al. Transl Psychiatry. 2021;11:366. PMC8257731, F1
Automatic matches of the figure's words to Homo sapiens gene names (unchecked): ATF6, XBP1, GSK3B, BDNF, MTOR, STAT3, CAT, IFNG, TNF
Automatic matches of the figure's words to Mus musculus gene names (unchecked): Atf6, Xbp1, Gsk3b, Bdnf, Mtor, Stat3, Cat, Ifng, Tnf, ac

Caption: Lithium inhibits the PI cycle, which is activated following stimulation of G-coupled neurotransmitter receptors (GPCRs). PLC mediates the hydrolysis of phosphotidylinositol 4,5-bisphosphate (PIP2) to the secondary messengers diacylglycerol (DAG) and inositol trisphosphate (IP3), which in turn activate downstream signaling pathways, including protein kinase C (PKC), and IP3 receptor (IP3R)/ER stress/unfolded protein response (UPR). In detail, lithium inhibits (a) the reuptake of inositol (I), as well as IMPase and IPPase (b), which results in overall depletion of IP3 (c). In this way, lithium prevents autophagy impairment and apoptosis that are bound to IP3R-related ER stress, massive Ca2+ release from the ER, abnormal UPR, as well as the accumulation of misfolded/unfolded proteins and damaged mitochondria (d). Abnormal UPR consists, for instance, of upregulation of TRAF/JNK and XBP1, which fosters apoptotic events while impairing autophagy. At the same time, through inhibition of PKC and GSK3β (e), lithium inhibits potentially deleterious effects triggered downstream of these pathways. These include (f) oxidative stress due to accumulation of reactive oxygen species (ROS) leaked from damaged mitochondria and downregulation of the nuclear factor erythroid 2 (NFE2)-related factor 2 (NRF2), which, besides its antioxidant effects, is also related to mitophagy and mitochondriogenesis; (g) impaired transcription of neurotrophic, neuroprotective, and antioxidant genes, such as BDNF, VEFG, Bcl-2, and NRF2, which is instead reinstated by lithium via both GSK3β inhibition and activation of the CREB transcription factor placed downstream of GPCRs; (h) production of pro-inflammatory cytokines underlying activation of the STAT/interferon gamma (INFγ)/nuclear factor kappa-light-chain enhancer of activated B cells (NF-kβ) pathway; and (i) accumulation of hyperphosphorylated tau, which is bound to cytoskeletal alterations and autophagy impairment.
